Candidate Homo sapiens genes, from OCR of the figure and alias matching: DDC, IDO1, TH, BRD2

Caption: A p value of *p < 0.05 and **p < 0.001 was considered statistically significant. TH: Tryptophan Hydroxylase, AADC: Aromatic Amino Acid Decarboxylase, NAT: N-Acetyl Transferase, HMT: 5-Hydroxylindole-O-MethylTransferase, Indoleamine-2, 3 dioxygenase, F: Formamidase.
Paper: Pharmacometabolomics study identifies circulating spermidine and tryptophan as potential biomarkers associated with the complete pathological response to trastuzumab-paclitaxel neoadjuvant therapy in HER-2 positive breast cancer. Gianmaria Miolo, et al. Oncotarget. 2016 Jun 28;7(26):39809-39822. PMC5129972, Figure 6
Pathway figure: Pharmacometabolomics study identifies circulating spermidine and tryptophan as potential biomarkers associated with the complete pathological response to trastuzumab-paclitaxel neoadjuvant therapy in HER-2 positive breast cancer
